Phospholipid metabolism in Salmonella schwarzengrund (strain CVM19633)

Class: Lipid metabolism

Member: Phosphate acyltransferase, gene plsX (SeSA_A1261), UniProt B4TTF6, EC 2.3.1.274
  a fatty acyl-[ACP] + phosphate = an acyl phosphate + holo-[ACP] [RHEA:42292]
  Location: Cytoplasm
  Function: Catalyzes the reversible formation of acyl-phosphate (acyl-PO(4)) from acyl-[acyl-carrier-protein] (acyl-ACP). This enzyme utilizes acyl-ACP as fatty acyl donor, but not acyl-CoA.
  Evidence for the pathway: by sequence model
Member: Glycerol-3-phosphate acyltransferase, gene plsY (SeSA_A3397), UniProt B4TVU1, EC 2.3.1.15, 2.3.1.n5
  sn-glycerol 3-phosphate + an acyl-CoA = a 1-acyl-sn-glycero-3-phosphate + CoA [RHEA:15325]
  a fatty acyl-[ACP] + sn-glycerol 3-phosphate = a 1-acyl-sn-glycero-3-phosphate + holo-[ACP] [RHEA:42300]
  Location: Cell inner membrane; Multi-pass membrane protein
  Function: Catalyzes the transfer of an acyl group from acyl-ACP to glycerol-3-phosphate (G3P) to form lysophosphatidic acid (LPA). This enzyme can also utilize acyl-CoA as fatty acyl donor, but not acyl-PO(4).
  Evidence for the pathway: by sequence model
